Pathway figure: Ubiquitin ligase complexes SCF and APC/C in ubiquitin-mediated proteolysis of regulatory molecules essential for cell cycle control
Paper: The Ubiquitin Proteasome Pathway (UPP) in the regulation of cell cycle control and DNA damage repair and its implication in tumorigenesis. Yaqin Tu, et al. Int J Clin Exp Pathol. 2012;5(8):726-738. PMC3466981, F2
Automatic matches of the figure's words to Homo sapiens gene names (unchecked): APC, CDK6, CDK4, CDK2

Caption: The ubiquitin ligase complexes SCF and APC/C in ubiquitin-mediated proteolysis of regulatory molecules essential for cell cycle control. Two major ubiquitin ligase complexes, SCF and APC/C, are responsible for the specific ubiquitination of cell cycle regulators through the proteasome targeted degradation. SCF ligase complexes control the G1 to S transition, while APC/C ligases mediate the onset and exit of mitosis.
